Organism: Listeria monocytogenes EGD-e
Source: RegPrecise 3
Regulator type: Transcription factor
Regulation mode: repressor
Size: 10 genes in 2 operons
Method: comparative genomics reconstruction; positions are relative to the first gene's start codon

Regulated operons:
- hisJ. Site: CATATTAGCACGTTAAAGCG at -116 (score 6.1). Genes: hisJ (lmo0570): Histidinol-phosphatase (EC 3.1.3.15).
- hisZ-hisG-hisD-hisB-hisH-hisA-hisF-hisI-hisE. Site: CGCTTTAACGTGCTAATATG at -55 (score 6.1). Genes: hisZ (lmo0569): ATP phosphoribosyltransferase regulatory subunit (EC 2.4.2.17); hisG (lmo0568): ATP phosphoribosyltransferase catalytic subunit (EC 2.4.2.17); hisD (lmo0567): Histidinol dehydrogenase (EC 1.1.1.23); hisB (lmo0566): Imidazoleglycerol-phosphate dehydratase (EC 4.2.1.19); hisH (lmo0565): Imidazole glycerol phosphate synthase amidotransferase subunit (EC 2.4.2.-); hisA (lmo0564): Phosphoribosylformimino-5-aminoimidazole carboxamide ribotide isomerase (EC 5.3.1.16); hisF (lmo0563): Imidazole glycerol phosphate synthase cyclase subunit (EC 4.1.3.-); hisI (lmo0562): Phosphoribosyl-AMP cyclohydrolase (EC 3.5.4.19); hisE (lmo0561): Phosphoribosyl-ATP pyrophosphatase (EC 3.6.1.31).

Regulon: HisR regulon
Biological process: Histidine biosynthesis
Effector: Histidine
Regulator family: TrpR
Regulator locus tag: lmo1763
Regulog: HisR - Listeriaceae
